PFDN2
Organism: Homo sapiens
Identifier: Q9UHV9
Protein name: Prefoldin subunit 2

Regulation collected from pathway and interaction resources:
MAP3K3 (Mitogen-activated protein kinase kinase kinase 3) acts on PFDN2 [CancerCellMap, HPRD, NetPath, PhosphoPoint, SPIKE, Wang; PMID 14743216, 17145710]
MYC (Myc proto-oncogene protein) activates PFDN2 [SPIKE; PMID 17093053]
Binding partners, no direction known: PDRG1 [HINT, IntAct; PMID 33961781, 25036637]; PFDN1 [HINT, HPRD, IntAct; PMID 14634002, 16876117, 30955883, 33961781, 36493755]; PFDN4 [HINT, HPRD; PMID 14634002, 33961781]; PFDN5 [HINT, HuRI, IntAct, Lit-BM-17; PMID 30955883, 33961781, 36493755, 25036637, 32296183, 22844532]; POLR3A [HINT, IntAct; PMID 33961781, 25036637]; RPAP3 [HINT, IntAct, Lit-BM-17; PMID 33961781, 25036637, 17643375, 19450687]; URI1 [HINT, IntAct; PMID 15923622, 33961781, 25036637]; UXT [HINT, IntAct, Lit-BM-17; PMID 33961781, 25036637, 14615539]; VBP1 [HINT, HPRD, HuRI, IntAct; PMID 30955883, 33961781, 36493755, 14634002, 32296183, 32814053]; WRAP73 [HINT, SPIKE; PMID 17353931, 33961781, 17145710]

Intercellular roles and location: intracellular
NetPath pathways: Tumor necrosis factor (TNF) alpha